MNXR183061: reaction in the MetaNetX namespace

Reaction: CMP (MNXM1103302) + VI3NeuAc-nLc6Cer (MNXM731279) = CMP-N-acetyl-beta-neuraminate (MNXM1103953) + nLc6Cer (MNXM4137)
Not balanced or not checked.
Compounds:
- CMP (MNXM1103302; chebi:60377), C9H12N3O8P, charge -2, SMILES NC1=NC(=O)N([C@@H]2O[C@H](COP(=O)([O-])[O-])[C@@H](O)[C@H]2O)C=C1
- VI3NeuAc-nLc6Cer (MNXM731279; seedM:cpd21573)
- CMP-N-acetyl-beta-neuraminate (MNXM1103953; chebi:57812), C20H29N4O16P, charge -2, SMILES CC(=O)N[C@H]1[C@H]([C@H](O)[C@H](O)CO)O[C@](OP(=O)([O-])OC[C@H]2O[C@@H](N3C=CC(N)=NC3=O)[C@H](O)[C@@H]2O)(C(=O)[O-])C[C@@H]1O
- nLc6Cer (MNXM4137; hmdb:HMDB0062507), C60H105N3O33, charge 0, SMILES CCCCCCCCCCCCCC=C[C@@H](O)[C@H](CO[C@@H]1O[C@H](CO)[C@@H](O[C@@H]2O[C@H](CO)[C@H](O)[C@H](O[C@@H]3O[C@H](CO)[C@@H](O[C@@H]4O[C@H](CO)[C@H](O)[C@H](O[C@@H]5O[C@H](CO)[C@@H](O[C@@H]6O[C@H](CO)[C@H](O)[C@H](O)[C@H]6O)[C@H](O)[C@H]5N=C(C)O)[C@H]4O)[C@H](O)[C@H]3N=C(C)O)[C@H]2O)[C@H](O)[C@H]1O)N=C(C)O

The same reaction in each source database:
- ModelSEED rxn39594: CMP-N-acetylneuraminate + nLc6Cer = CMP + VI3NeuAc-nLc6Cer
